florfenicol
Gallus gallus, Comparative Toxicogenomics Database, MeSH C035534

Florfenicol binds to protein:
- ABCG2 (PMID 30326566)

Interactions in context:
- ABCG2 protein results in increased transport of florfenicol (PMID 30326566)
- Gefitinib inhibits the reaction [ABCG2 protein results in increased transport of florfenicol] (PMID 30326566)
